TNFSF13 (tumor necrosis factor (ligand) superfamily, member 13)
Signalling relations curated in SPIKE. Organism: Homo sapiens.

Interacts with: TNFRSF13B (Y2H) [PMID 10956646, 17145710]